Regulon: FruR2 regulon
Organism: Xanthomonas axonopodis pv. citri str. 306
Source: RegPrecise 3
Regulator type: Transcription factor
Regulation mode: repressor
Size: 5 genes in 2 operons
Method: comparative genomics reconstruction; positions are relative to the first gene's start codon
Biological process: Fructose utilization
Effector: Fructose-1-phosphate
Regulator family: LacI
Regulator locus tag: XAC2500
Regulog: FruR2 - Xanthomonadales

Regulated operons:
Operon fruB-fruK-fruA-fruO
  Sites: CACTGGGACCGTTCCCGCTC at -164 (score 5.2); TCGTGGGAACGTTCCCACTA at -53 (score 7)
  fruB (XAC2501): PTS system, fructose-specific IIA component (EC 2.7.1.69) / Phosphotransferase system, phosphocarrier protein HPr / Phosphoenolpyruvate-protein phosphotransferase of PTS system (EC 2.7.3.9)
  fruK (XAC2502): 1-phosphofructokinase (EC 2.7.1.56)
  fruA (XAC2503): PTS system, fructose-specific IIB component (EC 2.7.1.69) / PTS system, fructose-specific IIC component (EC 2.7.1.69)
  fruO (XAC2504): Predicted fructose-specific outer membrane porin
Operon fruR2
  Sites: TAGTGGGAACGTTCCCACGA at -128 (score 7); GAGCGGGAACGGTCCCAGTG at -17 (score 5.1)
  fruR2 (XAC2500): Transcriptional regulator for fructose utilization, LacI family
